MNXR203408: reaction in the MetaNetX namespace

Reaction: AH2 (MNXM1105763) + 3-demethylubiquinol-8 (MNXM1363938) + CO2 (MNXM13) + 3-phenylpyruvate (MNXM730221) = 5-methoxy-2-methyl-3-(all-trans-octaprenyl)benzene-1,4-diol (MNXM1363932) + A (MNXM35) + prephenate (MNXM737312)
Not balanced or not checked.
Compounds:
- AH2 (MNXM1105763; chebi:17499), H4*, charge 0, SMILES [H][*]([H])([H])[H]
- 3-demethylubiquinol-8 (MNXM1363938; chebi:61705), C48H74O4, charge 0, SMILES COC1=C(O)C(C/C=C(\C)CC/C=C(\C)CC/C=C(\C)CC/C=C(\C)CC/C=C(\C)CC/C=C(\C)CC/C=C(\C)CCC=C(C)C)=C(C)C(O)=C1O
- CO2 (MNXM13; chebi:16526), CO2, charge 0, SMILES O=C=O
- 3-phenylpyruvate (MNXM730221; chebi:18005), C9H7O3, charge -1, SMILES O=C([O-])C(=O)CC1=CC=CC=C1
- 5-methoxy-2-methyl-3-(all-trans-octaprenyl)benzene-1,4-diol (MNXM1363932; chebi:60656), C48H74O3, charge 0, SMILES COC1=C(O)C(C/C=C(\C)CC/C=C(\C)CC/C=C(\C)CC/C=C(\C)CC/C=C(\C)CC/C=C(\C)CC/C=C(\C)CCC=C(C)C)=C(C)C(O)=C1
- A (MNXM35; chebi:13193), H4*, charge 0, SMILES [H][*]([H])([H])[H]
- prephenate (MNXM737312; chebi:29934), C10H8O6, charge -2, SMILES O=C([O-])C(=O)C[C@]1(C(=O)[O-])C=C[C@@H](O)C=C1

The same reaction in each source database:
- Rhea 81691: 5-methoxy-2-methyl-3-(all-trans-octaprenyl)benzene-1,4-diol + prephenate + A + H(+) = 3-demethylubiquinol-8 + 3-phenylpyruvate + AH2 + CO2
